Pathway figure: Proposed ACE2/ANG-(1–7)/Mas signaling pathways in the central nervous system
Paper: ACE2/ANG-(1–7)/Mas pathway in the brain: the axis of good. Ping Xu, et al. Am J Physiol Regul Integr Comp Physiol. 2011 Apr;300(4):R804-R817. PMC3075080, F3
Candidate Homo sapiens genes, from OCR of the figure and alias matching: MLN, ACE, ACE2, STAT3

Caption: Proposed ACE2/ANG-(1–7)/Mas signaling pathways in the central nervous system. ANG II is produced by ACE from ANG I and cleaved by ACE2 to form ANG-(1–7). ANG II binding to AT1 receptors activate MAPK kinase, p38, Erk1/2, and this effect can be attenuated by ANG-(1–7) activation of the Mas receptor. STAT3 can be stimulated by both ANG II and ANG-(1–7). Following activation by the Mas receptor, Src homology 2-containing protein-tyrosine phosphatase-1 (SHP-1) inhibits MAP kinases activity. Kinases and phosphatases signaling exert a mutual inhibitory effect on each other. In the central nervous system, kinase activity determines neuronal firing, norepinephrine (NE) release, and sympathetic outflow. AT1 receptor-mediated activation of NADPH oxidase leads to the formation of superoxide (O2·−) acting with nitric oxide (NO) to form peroxynitrite (ONOO−). NO release can result from the activation of both Mas and B2 receptors via Akt phosphorylation (pAkt). Several agonists (green arrows) and antagonists (red lines) have been developed for the various components of this system. ARB, angiotensin type 1 receptor blocker; MLN-4760, antagonist GL-1001; NAAE, N-(2-aminoethyl)-1 aziridine-ethanamine; XNT, xanthenone; DIZE, diminazene aceturate; CGEN-856 and CGEN-857, agonists of the Mas receptor; BK, large-conductance Ca2+-activated K+ channel; NOS, nitric oxide (NO) synthase. Solid arrows, stimulation pathways; dashed lines, inhibitory pathways.
